A Model Of Parasympathetic Modulation Of Pacemaker Rate, 1999 (CellML model, repository ModelEngineering/ExplorerSB)

Publication: PMID 10362707

This model has been validated by Penny Noble of Oxford University and is known to run in COR and OpenCell to reproduce the published results. The units have been checked and are balanced.
ABSTRACT: We have extended our compartmental model [Am. J. Physiol. 266 (Cell Physiol. 35): C832-C852, 1994] of the single rabbit sinoatrial node (SAN) cell so that it can simulate cellular responses to bath applications of ACh and isoprenaline as well as the effects of neuronally released ACh. The model employs three different types of muscarinic receptors to explain the variety of responses observed in mammalian cardiac pacemaking cells subjected to vagal stimulation. The response of greatest interest is the ACh-sensitive change in cycle length that is not accompanied by a change in action potential duration or repolarization or hyperpolarization of the maximum diastolic potential. In this case, an ACh-sensitive K+ current is not involved. Membrane hyperpolarization occurs in response to much higher levels of vagal stimulation, and this response is also mimicked by the model. Here, an ACh-sensitive K+ current is involved. The well-known phase-resetting response of the SAN cell to single and periodically applied vagal bursts of impulses is also simulated in the presence and absence of the beta-agonist isoprenaline. Finally, the responses of the SAN cell to longer continuous trains of periodic vagal stimulation are simulated, and this can result in the complete cessation of pacemaking. Therefore, this model is 1) applicable over the full range of intensity and pattern of vagal input and 2) can offer biophysically based explanations for many of the phenomena associated with the autonomic control of cardiac pacemaking.
The original paper reference is cited below:
Parasympathetic modulation of sinoatrial node pacemaker activity in rabbit heart: a unifying model, Semahat S. Demir, John W. Clark and Wayne R. Giles, 1999, American Journal of Physiology, 276, H2221-H2244. PubMed ID: 10362707

Component membrane
  values: V = -49.541 millivolt, R = 8314.47 joule per kilomole kelvin, T = 310 kelvin, F = 96485.3 coulomb per mole, Cm = 5.5e-05 microF
  d(V)/dtime = (-(i_Na + i_Ca_T + i_Ca_L + i_K + i_f + i_B + i_NaK + i_NaCa + i_Ca_P + i_K_ACh)) / Cm
Component sodium_current
  values: P_Na = 0.00344 mul per second
  F_ACh_Na = 1 - ACh / (ACh + 0.001)
  i_Na = F_ACh_Na * P_Na * m^3 * h1 * h2 * Na_c * V * F^2 / (R * T) * (exp((V - E_Na) * F / (R * T)) - 1) / (exp(V * F / (R * T)) - 1)
Component sodium_current_m_gate
  values: m = 0.250113
  alpha_m = (-824) * (V + 51.9) / (exp((V + 51.9) / (-8.9)) - 1)
  beta_m = 32960 * exp((V + 51.9) / (-8.9))
  m_infinity = alpha_m / (alpha_m + beta_m)
  tau_m = 1 / (alpha_m + beta_m) + 1.5e-05
  d(m)/dtime = (m_infinity - m) / tau_m
Component sodium_current_h_gate
  values: h1 = 0.0013869, h2 = 0.00206546
  alpha_h1 = 165 * exp((V + 101.3) / (-12.6))
  beta_h1 = 12360 / (320 * exp((V + 101.3) / (-12.6)) + 1)
  h1_infinity = alpha_h1 / (alpha_h1 + beta_h1)
  tau_h1 = 1 / (alpha_h1 + beta_h1)
  h2_infinity = h1_infinity
  tau_h2 = 20 * tau_h1
  d(h1)/dtime = (h1_infinity - h1) / tau_h1
  d(h2)/dtime = (h2_infinity - h2) / tau_h2
Component L_type_Ca_channel
  values: g_Ca_L_cont = 0.02115 microS, E_Ca_L = 46.4 millivolt
  F_cAMP_CaL = 0.4 * (1 + 4.5 * cAMP / (cAMP + 0.0065)) + 0.03157
  g_Ca_L = g_Ca_L_cont * F_cAMP_CaL
  i_Ca_L = g_Ca_L * (f_L * d_L + 0.095 * d_L_infinity) * (V - E_Ca_L)
Component L_type_Ca_channel_d_gate
  values: d_L = 0.00257277
  alpha_d_L = (-28.39) * (V + 35) / (exp((V + 35) / (-2.5)) - 1) + (-84.9) * V / (exp((-0.208) * V) - 1)
  beta_d_L = 11.43 * (V - 5) / (exp(0.4 * (V - 5)) - 1)
  tau_d_L = 1 / (alpha_d_L + beta_d_L)
  d_L_infinity = 1 / (1 + exp((V + 14.1) / (-6)))
  d(d_L)/dtime = (d_L_infinity - d_L) / tau_d_L
Component L_type_Ca_channel_f_gate
  values: f_L = 0.98651
  alpha_f_L = 3.75 * (V + 28) / (exp((V + 28) / 4) - 1)
  beta_f_L = 30 / (1 + exp((V + 28) / (-4)))
  tau_f_L = 1 / (alpha_f_L + beta_f_L)
  f_L_infinity = 1 / (1 + exp((V + 30) / 5))
  d(f_L)/dtime = (f_L_infinity - f_L) / tau_f_L
Component T_type_Ca_channel
  values: g_Ca_T = 0.02521 microS, E_Ca_T = 45 millivolt
  i_Ca_T = g_Ca_T * d_T * f_T * (V - E_Ca_T)
Component T_type_Ca_channel_d_gate
  values: d_T = 0.0201211
  alpha_d_T = 1068 * exp((V + 26.3) / 30)
  beta_d_T = 1068 * exp((V + 26.3) / (-30))
  tau_d_T = 1 / (alpha_d_T + beta_d_T)
  d_T_infinity = 1 / (1 + exp((V + 26.3) / (-6)))
  d(d_T)/dtime = (d_T_infinity - d_T) / tau_d_T
Component T_type_Ca_channel_f_gate
  values: f_T = 0.194511
  alpha_f_T = 15.3 * exp((V + 61.7) / (-83.3))
  beta_f_T = 15 * exp((V + 61.7) / 15.38)
  tau_f_T = 1 / (alpha_f_T + beta_f_T)
  f_T_infinity = 1 / (1 + exp((V + 61.7) / 5.6))
  d(f_T)/dtime = (f_T_infinity - f_T) / tau_f_T
Component delayed_rectifying_potassium_current
  F_cAMP_K = 0.62 * (1 + 2.6129 * cAMP / (cAMP + 0.009)) - 0.025
  g_K = F_cAMP_K * 0.00693 * (K_b / 1)^0.59
  i_K = g_K * P_a * P_i * (V - E_K)
Component delayed_rectifying_potassium_current_P_a_gate
  values: P_a = 0.0230228
  P_a_infinity = 1 / (1 + exp((V + 5.1) / (-7.4)))
  tau_P_a = 1 / (17 * exp(0.0398 * V) + 2.11 * exp((-0.051) * V))
  d(P_a)/dtime = (P_a_infinity - P_a) / tau_P_a
Component delayed_rectifying_potassium_current_P_i_gate
  values: P_i = 0.377773
  alpha_P_i = 100 * exp((-0.0183) * V)
  beta_P_i = 656 * exp(0.00942 * V)
  d(P_i)/dtime = alpha_P_i * (1 - P_i) - beta_P_i * P_i
Component linear_background_current
  values: g_B_Na = 0.00016 microS, g_B_Ca = 3.64e-05 microS, g_B_K = 6.94e-05 microS
  F_ACh_bNa = 1 - ACh / (ACh + 0.5)
  i_B_Na = F_ACh_bNa * g_B_Na * (V - E_Na)
  i_B_Ca = g_B_Ca * (V - E_Ca)
  i_B_K = g_B_K * (V - E_K)
  i_B = i_B_Na + i_B_Ca + i_B_K
Component hyperpolarisation_activated_current
  values: g_f_Na = 0.0067478 microS, g_f_K = 0.0128821 microS
  i_f_Na = g_f_Na * y^2 * (V - 75)
  i_f_K = g_f_K * y^2 * (V + 85)
  i_f = i_f_Na + i_f_K
Component hyperpolarisation_activated_current_y_gate
  values: y = 0.0922778
  V_half = 20.5 / (1 + exp((cAMP - 0.0034) / (-0.0005))) - 78.56
  y_infinity = 1 / (1 + exp((V - V_half) / 9))
  tau_y = 1 / (1.6483 * exp((V + 54.06) / (-24.33)) + 14.0106 / (0.7 + exp((V + 60) / (-5.5))))
  d(y)/dtime = (y_infinity - y) / tau_y
Component sodium_potassium_pump
  values: K_m_Na = 5.46 millimolar, K_m_K = 0.621 millimolar, i_NaK_max = 0.2192 nanoA
  F_cAMP_NaK = 1.6 / (1 + exp((cAMP - 0.00375) / (-0.00015))) + 0.99
  i_NaK = {(2 - F_cAMP_NaK) * i_NaK_max * (Na_i / (K_m_Na + Na_i))^3 * (K_c / (K_m_K + K_c))^2 * 1.6 / (1.5 + exp((V + 60) / (-40))) if Ca_i < 0.00015; otherwise F_cAMP_NaK * i_NaK_max * (Na_i / (K_m_Na + Na_i))^3 * (K_c / (K_m_K + K_c))^2 * 1.6 / (1.5 + exp((V + 60) / (-40)))}
Component calcium_pump_current
  values: i_Ca_P_max = 0.02869 nanoA
  i_Ca_P = i_Ca_P_max * Ca_i / (Ca_i + 0.0004)
Component sodium_calcium_pump
  values: K_NaCa = 1.248e-05 nanoA, d_NaCa = 0.0001, gamma = 0.5
  i_NaCa = K_NaCa * (Na_i^3 * Ca_c * exp(0.03743 * V * gamma) - Na_c^3 * Ca_i * exp(0.03743 * V * (gamma - 1))) / (1 + d_NaCa * (Ca_i * Na_c^3 + Ca_c * Na_i^3))
Component muscarinic_potassium_current
  values: g_K_ACh_base = 0.007833 microS, a = 0
  i_K_ACh = a * I_K_ACh
  d(a)/dtime = beta_a * (1 - a) - alpha_a * a
  beta_a = 12.32 / (1 + 0.0042 / ACh)
  alpha_a = 17 * exp(0.0133 * (V + 40))
  I_K_ACh = g_K_ACh * (V - E_K)
  g_K_ACh = P_M2_KACh * g_K_ACh_base
  P_M2_KACh = {1.026 / (1 + exp((f_Vagal + 11.05) / (-7.5095))) - 0.99 if f_Vagal < 100 and f_Vagal > 25; otherwise 0.0006}
Component intracellular_concentrations_and_buffer_equations
  values: Na_i = 9.70162 millimolar, Ca_i = 0.000378702 millimolar, K_i = 140.735 millimolar, Ca_Calmod = 0.141168, Ca_Trop = 0.073314, Ca_Mg_Trop = 0.761855, Mg_Mg_Trop = 0.209705, Mg_i = 2.5 millimolar
  V_i = 0.465 * Vol
  phi_C = 129000 * Ca_i * (1 - Ca_Calmod) - 307 * Ca_Calmod
  d(Ca_Calmod)/dtime = phi_C
  phi_TC = 50500 * Ca_i * (1 - Ca_Trop) - 252 * Ca_Trop
  d(Ca_Trop)/dtime = phi_TC
  phi_TMgC = 129000 * Ca_i * (1 - (Ca_Mg_Trop + Mg_Mg_Trop)) - 4.25 * Ca_Mg_Trop
  d(Ca_Mg_Trop)/dtime = phi_TMgC
  phi_TMgM = 1290 * Mg_i * (1 - (Ca_Mg_Trop + Mg_Mg_Trop)) - 429 * Mg_Mg_Trop
  d(Mg_Mg_Trop)/dtime = phi_TMgM
  F_C = 0.09 * phi_C
  F_TC = 0.031 * phi_TC
  F_TMgC = 0.062 * phi_TMgC
  phi_B = F_C + F_TC + F_TMgC
  d(Na_i)/dtime = (-(3 * i_NaK + 3 * i_NaCa + i_B_Na + i_f_Na + i_Na)) / (F * V_i)
  d(K_i)/dtime = (2 * i_NaK - (i_K + i_f_K + i_B_K)) / (F * V_i)
  d(Ca_i)/dtime = (2 * i_NaCa + i_rel - (i_Ca_L + i_Ca_T + i_Ca_P + i_B_Ca + i_up)) / (2 * V_i * F) - phi_B
Component cleft_space_equations
  values: Na_c = 139.999 millimolar, Ca_c = 2.00474 millimolar, K_c = 5.38901 millimolar, K_b = 5.4 millimolar, Na_b = 140 millimolar, Ca_b = 2 millimolar, Vol = 3.497e-06 mm cubed, tau_p = 0.01 second
  V_c = 0.136 * Vol
  d(Na_c)/dtime = (Na_b - Na_c) / tau_p + (i_Na + 3 * i_NaCa + 3 * i_NaK + i_B_Na + i_f_Na) / (F * V_c)
  d(K_c)/dtime = (K_b - K_c) / tau_p + ((-2) * i_NaK + i_K + i_B_K + i_f_K) / (F * V_c)
  d(Ca_c)/dtime = (Ca_b - Ca_c) / tau_p + ((-2) * i_NaCa + i_Ca_L + i_Ca_T + i_Ca_P + i_B_Ca) / (2 * F * V_c)
Component SR_Ca_uptake_and_release
  values: Ca_up = 16.9531 millimolar, alpha_up = 0.08 nanoA, beta_up = 0.072 nanoA, Ca_rel = 16.8502 millimolar, alpha_rel = 0.5 nanoA per millimolar, k_cyca = 5e-05 millimolar, k_xcs = 0.9, k_SRCa = 22 millimolar, k_rel = 0.004 millimolar, Ca_Calse = 0.952873, F1 = 0.113325, F2 = 0.000759421, F3 = 0.885915
  V_up = 0.01166 * V_i
  V_rel = 0.001296 * V_i
  K1 = k_cyca * k_xcs / k_SRCa
  K2 = Ca_i + Ca_up * K1 + k_cyca * k_xcs + k_cyca
  r_act = 240 * exp((V - 40) * 0.08) + 240 * (Ca_i / (Ca_i + k_rel))^4
  r_inact = 40 + 240 * (Ca_i / (Ca_i + k_rel))^4
  phi_Calse = 770 * Ca_rel * (1 - Ca_Calse) - 641 * Ca_Calse
  d(Ca_Calse)/dtime = phi_Calse
  d(F1)/dtime = 0.96 * F3 - r_act * F1
  d(F2)/dtime = r_act * F1 - r_inact * F2
  d(F3)/dtime = r_inact * F2 - 0.96 * F3
  i_rel = alpha_rel * (F2 / (F2 + 0.25))^2 * Ca_rel
  i_tr = (Ca_up - Ca_rel) * 2 * F * V_up / 0.06418
  i_up = (alpha_up * Ca_i - beta_up * Ca_up * K1) / K2
  d(Ca_up)/dtime = (i_up - i_tr) / (2 * V_up * F)
  d(Ca_rel)/dtime = (i_tr - i_rel) / (2 * V_rel * F) - 11.48 * phi_Calse
Component reversal_potentials
  E_Na = R * T / F * ln(Na_c / Na_i)
  E_K = R * T / F * ln(K_c / K_i)
  E_Ca = 0.5 * R * T / F * ln(Ca_c / Ca_i)
Component cAMP_balance
  values: cAMP = 0.003 millimolar, cGMP = 0.002 millimolar, Iso = 0 millimolar, ACh = 0 millimolar, Km_Iso = 0.00014 millimolar, Km_ACh = 0.00014 millimolar, K_PDE = 6, K_ADC = 0.008 millimolar per second, V_PDE = 20 per second, P_M2_ADC = 0.02, f_Vagal = 200 per second
  d(cAMP)/dtime = 1 * (K_ADC * (1 + Iso / (Iso + Km_Iso) - P_M2_ADC * ACh / (P_M2_ADC * ACh + Km_ACh)) - V_PDE * cGMP * cAMP / (cAMP + K_PDE * cGMP))